# tetrahydromethanopterin S-methyltransferase
EC 7.2.1.4
Class: Translocases > Catalysing the translocation of inorganic cations > Linked to oxidoreductase reactions
Systematic name: 5-methyl-5,6,7,8-tetrahydromethanopterin:CoM 2-methyltransferase (Na+-transporting)
Also called: tetrahydromethanopterin methyltransferase; mtrA-H (gene names); cmtA (gene name); N5-methyltetrahydromethanopterin---coenzyme M methyltransferase; 5-methyl-5,6,7,8-tetrahydromethanopterin:2-mercaptoethanesulfonate 2-methyltransferase

Reaction
- 5-methyl-5,6,7,8-tetrahydromethanopterin + CoM + 2 Na+[side 1] = 5,6,7,8-tetrahydromethanopterin + 2-(methylsulfanyl)ethane-1-sulfonate + 2 Na+[side 2]

Reactions in KEGG
- 5-Methyl-H4SPT + Coenzyme M + 2 Sodium cation(side 1) <=> Tetrahydrosarcinapterin + 2-(Methylthio)ethanesulfonate + 2 Sodium cation(side 2) (R12291)
- 5-Methyl-5,6,7,8-tetrahydromethanopterin + Coenzyme M + 2 Sodium cation(side 1) <=> 5,6,7,8-Tetrahydromethanopterin + 2-(Methylthio)ethanesulfonate + 2 Sodium cation(side 2) (R04347)

Substrates
- 5-methyl-5,6,7,8-tetrahydromethanopterin; CoM; Na+[side 1]

Products
- 5,6,7,8-tetrahydromethanopterin; 2-(methylsulfanyl)ethane-1-sulfonate; Na+[side 2]

Pathways
- Methane metabolism (map00680)
- Metabolic pathways (map01100)
- Microbial metabolism in diverse environments (map01120)

Comment
- Involved in the formation of methane from CO2 in methanogenic archaea. The reaction involves the export of one or two sodium ions. The enzyme from the archaeon Methanobacterium thermoautotrophicum is a membrane-associated multienzyme complex composed of eight different subunits, and contains a 5'-hydroxybenzimidazolyl-cobamide cofactor, to which the methyl group is attached during the transfer. A soluble enzyme that is induced by the presence of CO has been reported as well [6].

Orthologs
- tetrahydromethanopterin S-methyltransferase subunit F (mtrF, K00582)
- tetrahydromethanopterin S-methyltransferase subunit D (mtrD, K00580)
- tetrahydromethanopterin S-methyltransferase subunit E (mtrE, K00581)
- tetrahydromethanopterin S-methyltransferase subunit H (mtrH, K00584)
- tetrahydromethanopterin S-methyltransferase subunit A (mtrA, K00577)
- tetrahydromethanopterin S-methyltransferase subunit G (mtrG, K00583)
- tetrahydromethanopterin S-methyltransferase subunit B (mtrB, K00578)
- tetrahydromethanopterin S-methyltransferase subunit C (mtrC, K00579)

History
- EC 7.2.1.4 created 1989 as EC 2.1.1.86, modified 2000, modified 2017, transferred 2024 to EC 7.2.1.4

References
- Sauer FD. Tetrahydromethanopterin methyltransferase, a component of the methane synthesizing complex of Methanobacterium thermoautotrophicum. Biochem Biophys Res Commun 136:542-7 (1986) PMID:3085670
- Gartner P et al. Purification and properties of N5-methyltetrahydromethanopterin:coenzyme M methyltransferase from Methanobacterium thermoautotrophicum. Eur J Biochem 213:537-45 (1993) PMID:8477726
- Weiss DS et al. The energetics and sodium-ion dependence of N5-methyltetrahydromethanopterin:coenzyme M methyltransferase studied with cob(I)alamin as methyl acceptor and methylcob(III)alamin as methyl donor. Eur J Biochem 226:799-809 (1994) PMID:7813469
- Harms U et al. The energy conserving N5-methyltetrahydromethanopterin:coenzyme M methyltransferase complex from Methanobacterium thermoautotrophicum is composed of eight different subunits. Eur J Biochem 228:640-8 (1995) PMID:7737157
- Gottschalk G and Thauer RK. The Na(+)-translocating methyltransferase complex from methanogenic archaea. Biochim Biophys Acta 1505:28-36 (2001) PMID:11248186
- Vepachedu VR and Ferry JG. Role of the fused corrinoid/methyl transfer protein CmtA during CO-dependent growth of Methanosarcina acetivorans. J Bacteriol 194:4161-8 (2012) PMID:22636775
